superpathway of thiosulfate metabolism (Desulfovibrio sulfodismutans) (MetaCyc pathway; reactions matched in BKMS-react)

-  (EC 1.8.5.M1): hydrogen sulfide + [DsrC protein]-dithiol + electron-transfer quinone = [DsrC]-trisulfide + electron-transfer quinol
   note: natural substrates, protein
   ids: MetaCyc RXN-17804
-  (EC 1.8.1.M5): [DsrC]-trisulfide + H2O + NAD+ = sulfite + [DsrC protein]-dithiol + NADH + H+
   note: natural substrates, protein
   ids: MetaCyc RXN-17803
Gene names in square brackets are Swiss-Prot proteins with that EC number.